MNXR198689: galactitol:NADP+ 1-oxidoreductase

Reaction: galactitol (MNXM1233) + NADP(+) (MNXM5) = alpha-D-galactose (MNXM1364486) + H(+) (MNXM1) + NADPH (MNXM738702)
Mass and charge balanced.
Compounds:
- galactitol (MNXM1233; chebi:16813), C6H14O6, charge 0, SMILES OC[C@@H](O)[C@H](O)[C@H](O)[C@@H](O)CO
- NADP(+) (MNXM5; chebi:58349), C21H25N7O17P3, charge -3, SMILES NC(=O)C1=CC=C[N+]([C@@H]2O[C@H](COP(=O)([O-])OP(=O)([O-])OC[C@H]3O[C@@H](N4C=NC5=C4N=CN=C5N)[C@H](OP(=O)([O-])[O-])[C@@H]3O)[C@@H](O)[C@H]2O)=C1
- alpha-D-galactose (MNXM1364486; chebi:28061), C6H12O6, charge 0, SMILES OC[C@H]1O[C@H](O)[C@H](O)[C@@H](O)[C@H]1O
- H(+) (MNXM1; mnx:PROTON), H, charge 1, SMILES [H+]
- NADPH (MNXM738702; chebi:57783), C21H26N7O17P3, charge -4, SMILES NC(=O)C1=CN([C@@H]2O[C@H](COP(=O)([O-])OP(=O)([O-])OC[C@H]3O[C@@H](N4C=NC5=C4N=CN=C5N)[C@H](OP(=O)([O-])[O-])[C@@H]3O)[C@@H](O)[C@H]2O)C=CC1
EC numbers: 1.1.1; 1.1.1.21 (aldose reductase)

The same reaction in each source database:
- SABIO-RK 14995: H+ + NADPH + Galactose = NADP+ + Galactitol
- ModelSEED rxn15127 (galactitol:NADP+ 1-oxidoreductase; R01095): NADPH + H+ + alpha-D-Galactose = NADP + Dulcose
- VMH GALOR: h + Nicotinamide adenine dinucleotide phosphate - reduced + D-Galactose => Nicotinamide adenine dinucleotide phosphate + galactitol
